# GBAF (SWI/SNF) ATP-dependent chromatin remodeling complex, ACTL6B-BICRA-SMARCA2 variant
Organism: Mus musculus
Complex Portal accession: CPX-4227
Also called: GBAF complex; non-canonical SWI/SNF complex; mammalian SWI/SNF complex; non-canonical BAF complex; GBAF ATP-dependent chromatin remodeling complex; SWI/SNF ATP-dependent chromatin remodelling complex; GBAF chromatin remodeling complex; SWI/SNF complex; SWItch/Sucrose Non-Fermentable complex; BAF complex; BRM-associated factors complex; mSWI/SNF complex; GLTSCR1-containing chromatin remodeling complex; ncBAF complex; non-canonical BRD9-containing BAF chromatin remodeling complex

An ATP-dependent chromatin remodeling complex that is predominately recruited to Ctcf (Q61164), Klf4 (Q60793) and Sp5-dependent targets sites, promoters and enhancers, depending on cell type. Targeted to chromatin, especially to H3K27ac, H3K4me1 and H3K4me3 markers, via by the bromo domain of its BRD9 subunit. Recruitment may be aided by Brd4 (Q9ESU6), especially in embryonic stem cells (ESC). Acts predominantly as a transcriptional activator that regulates tissue development, cell differentiation and cell proliferation and maintains naive pluripotency in ESC.

Properties: The SWI/SNF complexes have been reported as consisting of 8 to 14 subunits. It is likely that the two ATPases, Smarca2/Brm and Smarca4/Brg1, do not co-occur in the same complex. It is unclear if the 3 Bcl7 protein occur in the same complex or form further variants. May contain 2 instances of subunit Smarcc1. Closely related to Bicral (Gltscr1l) variant (CPX-4228). Distinguished from the canonical SWI/SNF complexes by the inclusion of Bcl7a/b/c, Bicra, Brd9 and Ss18 and lack of canonical core subunits Arid1a/b (A2BH40/E9Q4N7), Dpf2 (Q61103), Smarcb1 (Q9Z0H3), or Smarce1 (O54941).

Gene Ontology: GBAF complex (GO:0140288); chromatin remodeling (GO:0006338); ATPase activity (GO:0016887); chromatin (GO:0000785); ATP binding (GO:0005524); negative regulation of cell differentiation (GO:0045596); regulation of transcription from RNA polymerase II promoter (GO:0006357); positive regulation of stem cell population maintenance (GO:1902459); positive regulation of cell population proliferation (GO:0008284); ATPase-dependent chromatin remodeler activity (GO:0140658)

Components:
- Bicra (BRD4-interacting chromatin-remodeling complex-associated protein, UniProt F8VPZ9)
- Bcl7c (B-cell CLL/lymphoma 7 protein family member C, UniProt O08664)
- Actb (Actin, cytoplasmic 1, UniProt P60710)
- Smarcc1 (SWI/SNF complex subunit SMARCC1, UniProt P97496)
- Brd9 (Bromodomain-containing protein 9, UniProt Q3UQU0)
- Smarcd1 (SWI/SNF-related matrix-associated actin-dependent regulator of chromatin subfamily D member 1, UniProt Q61466)
- Ss18 (Protein SSXT, UniProt Q62280)
- Smarca2 (SWI/SNF-related matrix-associated actin-dependent regulator of chromatin subfamily A member 2, UniProt Q6DIC0)
- Bcl7b (B-cell CLL/lymphoma 7 protein family member B, UniProt Q921K9)
- Actl6b (Actin-like protein 6B, UniProt Q99MR0)
- Bcl7a (B-cell CLL/lymphoma 7 protein family member A, UniProt Q9CXE2)

EC: 3.6.4
Evidence: biological system reconstruction evidence based on inference from background scientific knowledge used in manual assertion (ECO:0005547)
References: PMID 11790558, PMID 23644491, PMID 9843504, PMID 28408647, PMID 30397315, PMID 12620226, PMID 29374058, PMID 30510198, PMID PPR59167